nonylphenol
Tanichthys albonubes, Comparative Toxicogenomics Database, MeSH C025256

Nonylphenol results in increased expression of mRNA:
- ESR1, ESR2A, ESR2B (PMID 36311250)

Nonylphenol results in increased expression of protein:
- ESR1 (PMID 36311250)
